Red-FADH2-Flavoproteins (cpd28055) in ModelSEED biochemistry

formula R, charge 0

Synonyms: a reduced flavoprotein (FADH2)

MetaCyc Red-FADH2-Flavoproteins

Formed in:
- NADH-P-OR-NOP + Ox-FAD-Flavoproteins <=> H+ + NAD-P-OR-NOP + Red-FADH2-Flavoproteins (rxn19688)
Consumed in:
- FeS-Proteins + Red-FADH2-Flavoproteins <=> 2 H+ + FeS-Proteins-Reduced + Ox-FAD-Flavoproteins (rxn19687)
- Red-FADH2-Flavoproteins + FeS-Proteins-Oxidized <=> 2 H+ + FeS-Proteins-Reduced + Ox-FAD-Flavoproteins (rxn45730)